SLC26A2
Organism: Homo sapiens

Complexes listed under this subunit:
SLC26A2 x2 [PDB; PDB:7xlm, PDB:8tnx, PDB:8tnw, PDB:8tny]